Pathway figure: Regulatory overview of the differentially expressed genes involved in plant response to biotic stress
Paper: High throughput sequencing unravels tomato-pathogen interactions towards a sustainable plant breeding. Maria Doroteia Campos, et al. Hortic Res. 2021;8:171. PMC8325677, F1

Caption: The plant’s reaction to biotic stress involves a few steps: after the initial signal input from the pathogen which is recognized by the related receptors (putative R genes), transcription of the cascade of the plant defense mechanism is triggered, including oxidative stress changes. Inside the cell, signals are transmitted to lead to the production of defense molecules (PR-proteins, heat shock proteins, and secondary metabolites). Genes with an experimental indication of involvement in the biotic stress are gathered on the main panel (colored with blue), while genes and pathways that are putatively involved in the biotic stress pathway are shown on the left and right sides (adapted from).
